Pathway figure: Conceptual model of carbon stable isotope fractionation during the acute phase response to an invading pathogen
Paper: Changes in the natural abundance of 13CO2/12CO2 in breath due to lipopolysacchride-induced acute phase response. Daniel E. Butz, et al. Rapid Commun Mass Spectrom. 2009 Dec;23(23):3729-3735. PMC6241246, Figure 4
Text mining of the figure suggests these Homo sapiens genes: IL1A, IL1B, TNF, IL6

Caption: Conceptual model of carbon stable isotope fractionation during the acute phase response to an invading pathogen. Invading pathogens activate the innate immune response by stimulating tissue macrophage activation., Inflammatory cytokines, such as tumor necrosis factor (TNF), interleukin-1 (IL-1) and IL-6, are released into circulation. TNF and IL-1 induce catabolism and amino acid release from skeletal muscle,,, and stimulate acute phase protein synthesis in the liver.,, Amino acids are loaded onto tRNA for protein synthesis in one enzymatic step, or they are metabolized. Carbon from metabolized amino acids requires multiple enzymatic steps before being released as CO2. During each enzymatic step heavier carbon sources will react more slowly due to the kinetic isotope effect. Fractionation of the stable isotope of carbon may occur over the entire metabolic pathway, leading to heavier carbon isotopes remaining with the body and lighter isotopes being expired in breath CO2.
